MNXR136235: anteisoheptadecanoyl-phosphatidic acid phosphatase

Reaction: 1,2-dianteisoheptadecanoyl-sn-glycerol 3-phosphate + H2O = 1,2-Dianteisoheptadecanoyl-sn-glycerol + phosphate
Not balanced or not checked.
EC numbers: 3.1.3.4 (phosphatidate phosphatase)

The same reaction in each source database:
- ModelSEED rxn10239 (anteisoheptadecanoyl-phosphatidic acid phosphatase): H2O + 1,2-dianteisoheptadecanoyl-sn-glycerol 3-phosphate = Phosphate + H+ + 1,2-Dianteisoheptadecanoyl-sn-glycerol
